A biochemical reaction

Equation
Taurine + L-Arginine <=> Taurocyamine + L-Ornithine

Compounds
* L-Arginine (C00062, C6H14N4O2)
* L-Ornithine (C00077, C5H12N2O2)
* Taurine (C00245, C2H7NO3S)
* Taurocyamine (C01959, C3H9N3O3S)

Substrate-product pairs
* L-Arginine / L-Ornithine (RC00024)
* Taurine / Taurocyamine (RC00024)

Pathways
* Taurine and hypotaurine metabolism (map00430)

This reaction is L-arginine:taurine amidinotransferase.
KEGG reaction R01686

Enzymes
* 2.6.3.1 oximinotransferase (EC 2.1.4.1)

Cross-references
* RHEA: 75950
